Reaction: H+ + NADPH + Phenylacetone <-> NADP+ + (S)-1-Phenyl-2-propanol (SABIO-RK)

Thermoanaerobacter ethanolicus: alcohol dehydrogenase (NADP+) (EC 1.1.1.2), P77990. Source: A Thermoanaerobacter ethanolicus secondary alcohol dehydrogenase mutant derivative highly active and stereoselective on phenylacetone and benzylacetone (PMID 17283007).
  - NADP+ + (S)-1-Phenyl-2-propanol => H+ + NADPH + Phenylacetone; concentration(NADP+) 0.0004 M, Km((S)-1-Phenyl-2-propanol) 0.00075 ± 0.0001 M, Vmax/Km((S)-1-Phenyl-2-propanol) 0.0003667 l g^-1 s^-1, Vmax 0.00027 ± 3.667e-05 mol s^-1 g^-1, concentration((S)-1-Phenyl-2-propanol) 5e-05 to 0.0105 M
  - H+ + NADPH + Phenylacetone => NADP+ + (S)-1-Phenyl-2-propanol; Km(Phenylacetone) 0.00086 ± 7e-05 M, Vmax 0.0007783 ± 4.167e-05 mol s^-1 g^-1, Vmax/Km(Phenylacetone) 0.0009 l g^-1 s^-1, concentration(NADPH) 0.0004 M, concentration(Phenylacetone) 5e-05 to 0.0075 M